Oxyphenonium Action Pathway (SMP0126389)

Organism: Homo sapiens
Category: Metabolite Pathway / Drug Action

Proteins
Inositol 1,4,5-trisphosphate receptor type 1 (ITPR1, Q14643); Protein kinase C alpha type (PRKCA, P17252); Voltage-dependent P/Q-type calcium channel subunit alpha-1A (CACNA1A, O00555); Voltage-dependent L-type calcium channel subunit beta-1 (CACNB1, Q02641); Voltage-dependent calcium channel subunit alpha-2/delta-2 (CACNA2D2, Q9NY47); Myosin light chain kinase, smooth muscle (MYLK, Q15746); Muscarinic acetylcholine receptor M1 (CHRM1, P11229); Myosin light chain 3 (MYL3, P08590); Calmodulin-1 (CALM1, P0DP23); Phospholipase; Calmodulin; Kinase

Genes in the diagram
GNAQ, PLCB1, PPP1CB

Compounds and other labels in the diagram
Acetylcholine ; Activation; Calcium; diacylglycerol; Inhibition; Inositol 1,4,5-trisphosphate; Magnesium; Manganese; Oxyphenonium; Phosphatidylinositol 4,5-bisphosphate; Protein

Description
Oxyphenonium is a quaternary ammonium anticholinergic agent with peripheral side effects similar to those of atropine. It is used as an adjunct in the treatment of gastric and duodenal ulcer, and to relieve visceral spasms. The drug has also been used in the form of eye drops for mydriatic effect. Oxyphenonium is an anticholinergic drug, a medication that reduces the effect of acetylcholine, a chemical released from nerves that stimulates muscles, by blocking the receptors for acetylcholine on smooth muscle (a type of muscle). It also has a direct relaxing effect on smooth muscle. Oxyphenonium is used to treat or prevent spasm in the muscles of the gastrointestinal tract in the irritable bowel syndrome. In addition, Oxyphenonium inhibits gastrointestinal propulsive motility and decreases gastric acid secretion and controls excessive pharyngeal, tracheal and bronchial secretions. Action is achieved via a dual mechanism: (1) a specific anticholinergic effect (antimuscarinic) at the acetylcholine-receptor sites and (2) a direct effect upon smooth muscle (musculotropic). The M1 receptor activates the Gq signalling cascade which increases intracellular contractions of calcium via increased levels of cAMP and PKA. By blocking this action, intracellular concentrations of calcium are decreased and muscle contraction is inhibited leading to smooth muscle relaxation. This relaxation of the smooth muscle prevents the spasms in the gastrointestinal tract. Possible side effects of using oxyphenonium may include dry mouth, nausea, blurred vision, and confusion.

References
PMID 29126136, PMID 12648290, PMID 6385987, PMID 7925473, PMID 12508121, PMID 3417683, PMID 3357795, PMID 2789520, PMID 11118617, PMID 10760467, PMID 9628581, PMID 10198165, PMID 8575746, PMID 9160829, PMID 7945203